A drug

## Properties
* Formula: C19H27NO. HCl
* Exact mass: 321.1859
* Mol weight: 321.88

## Efficacy
* Analgesic, Opioid receptor agonist/antagonist

## Targets
* OPRK1
* OPRM1

## Pathways of the targets
* Neuroactive ligand-receptor interaction (hsa04080)

## Class
* Neuropsychiatric agent
* DG01564  Opioid receptor agonist
* Analgesic
* DG01984  Opioid analgesics

Name of this drug: Pentazocine hydrochloride (JAN/USP)
KEGG drug D02227
Also called: Sosegon (TN); Talacen (TN)

## Classification
* Anatomical Therapeutic Chemical (ATC) classification > N NERVOUS SYSTEM > N02 ANALGESICS > N02A OPIOIDS > N02AD Benzomorphan derivatives > N02AD01 Pentazocine
* Therapeutic category of drugs in Japan > 1  Agents affecting nervous system and sensory organs > 11  Agents affecting central nervous system > 114  Antipyretics and analgesics, anti-inflammatory agents > 1149  Others
* Drug groups > Neuropsychiatric agent > DG01564  Opioid receptor agonist > DG00819  Pentazocine
* Drug groups > Analgesic > DG01984  Opioid analgesics > DG00819  Pentazocine
* Target-based classification of drugs > G Protein-coupled receptors > Rhodopsin family > Opioid > OPRM1
* Target-based classification of drugs > G Protein-coupled receptors > Rhodopsin family > Opioid > OPRK1

## Comment
* Benzomorphan derivative
* Therapeutic category: 1149
* ATC code: N02AD01
* Chemical structure group: DG00819
* Product (DG00819): D00498<JP> D02227<JP>
* Product (mixture): D12492<US>

## Cross-references
* CAS: 64024-15-3
* PubChem: 7849286
* LigandBox: D02227
* J-GLOBAL: J355.237C
